pathway: Terpenoid backbone biosynthesis

ModelSEED model template for human. Each reaction is followed by the functional roles that bring it into a model.

2 NAD + CoA + Mevalonic acid <=> 2 NADH + 2 H+ + HMG-CoA (rxn01500; conditional)
  requires: hydroxymethylglutaryl-CoA reductase (EC 1.1.1.88)
2 NADPH + 2 H+ + HMG-CoA => 2 NADP + CoA + Mevalonic acid (rxn01501; conditional)
  requires: 3-hydroxy-3-methylglutaryl-coenzyme A reductase (EC 1.1.1.34) OR hydroxymethylglutaryl-CoA reductase (NADPH) (EC 1.1.1.34)
ATP + Mevalonic acid <=> ADP + H+ + 5-phosphomevalonate (rxn01607; conditional)
  requires: Mevalonate kinase (EC 2.7.1.36)
ATP + H+ + 5-phosphomevalonate <=> ADP + 5-diphosphomevalonate (rxn02322; conditional)
  requires: Phosphomevalonate kinase (EC 2.7.4.2)
ATP + 5-diphosphomevalonate => ADP + Phosphate + CO2 + H+ + Isopentenyldiphosphate (rxn00829; conditional)
  requires: Diphosphomevalonate decarboxylase (EC 4.1.1.33)
Isopentenyldiphosphate <=> DMAPP (rxn00830; conditional)
  requires: Isopentenyl-diphosphate delta-isomerase (EC 5.3.3.2) OR Isopentenyl-diphosphate delta-isomerase, FMN-dependent (EC 5.3.3.2)
Isopentenyldiphosphate + DMAPP => PPi + Geranyldiphosphate (rxn01213; conditional)
  requires: (2E,6E)-farnesyl diphosphate synthase (EC 2.5.1.10) AND Geranylgeranyl diphosphate synthase (EC 2.5.1.29) AND Octaprenyl diphosphate synthase (EC 2.5.1.90) AND Dimethylallyltransferase (EC 2.5.1.1)
Isopentenyldiphosphate + Geranyldiphosphate => PPi + Farnesyldiphosphate (rxn01466; conditional)
  requires: Solanesyl diphosphate synthase (EC 2.5.1.11) OR ((2E,6E)-farnesyl diphosphate synthase (EC 2.5.1.10) AND Geranylgeranyl diphosphate synthase (EC 2.5.1.29) AND Octaprenyl diphosphate synthase (EC 2.5.1.90) AND Dimethylallyltransferase (EC 2.5.1.1)) OR (2E,6E)-farnesyl diphosphate synthase (EC 2.5.1.10)
Isopentenyldiphosphate + Farnesyldiphosphate => PPi + Geranylgeranyl diphosphate (rxn01486; conditional)
  requires: Octaprenyl diphosphate synthase (EC 2.5.1.90) OR Solanesyl diphosphate synthase (EC 2.5.1.11) OR Geranylgeranyl diphosphate synthase (EC 2.5.1.29) OR Heptaprenyl diphosphate synthase component II (EC 2.5.1.30) OR Heptaprenyl diphosphate synthase component I (EC 2.5.1.30)
3 NADPH + 3 H+ + Geranylgeranyl diphosphate <=> 3 NADP + Phytyl diphosphate (rxn01487; conditional)
CTP + H+ + 2-C-methyl-D-erythritol4-phosphate <=> PPi + 4--cytidine5-diphospho-2-C-methyl-D-erythritol (rxn03907; conditional)
  requires: 2-C-methyl-D-erythritol 4-phosphate cytidylyltransferase (EC 2.7.7.60)
ATP + 4--cytidine5-diphospho-2-C-methyl-D-erythritol <=> ADP + H+ + 2-phospho-4--cytidine5-diphospho-2-C-methyl-D-erythritol (rxn03908; conditional)
  requires: 4-diphosphocytidyl-2-C-methyl-D-erythritol kinase (EC 2.7.1.148)
Pyruvate + H+ + Glyceraldehyde3-phosphate => CO2 + 1-deoxy-D-xylulose5-phosphate (rxn03909; conditional)
  requires: 1-deoxy-D-xylulose 5-phosphate synthase (EC 2.2.1.7) OR 1-deoxy-D-xylulose-5-phosphate synthase (EC 2.2.1.7)
NADP + 2-C-methyl-D-erythritol4-phosphate <=> NADPH + H+ + 1-deoxy-D-xylulose5-phosphate (rxn03958; conditional)
  requires: 1-deoxy-D-xylulose 5-phosphate reductoisomerase (EC 1.1.1.267) OR 1-deoxy-D-xylulose-5-phosphate reductoisomerase (EC 1.1.1.267)
2-phospho-4--cytidine5-diphospho-2-C-methyl-D-erythritol <=> CMP + 2-C-methyl-D-erythritol2-4-cyclodiphosphate (rxn03910; conditional)
  requires: 2-C-methyl-D-erythritol 2,4-cyclodiphosphate synthase (EC 4.6.1.12)
NADPH + H+ + 1-Hydroxy-2-methyl-2-butenyl 4-diphosphate => H2O + NADP + Isopentenyldiphosphate (rxn04113; conditional)
  requires: 4-hydroxy-3-methylbut-2-enyl diphosphate reductase (EC 1.17.1.2)
7 Isopentenyldiphosphate + Farnesyldiphosphate <=> 7 PPi + all trans Decaprenyl diphosphate (rxn10785; conditional)
NADPH + H+ + 1-Hydroxy-2-methyl-2-butenyl 4-diphosphate => H2O + NADP + DMAPP (rxn04996; conditional)
  requires: 4-hydroxy-3-methylbut-2-enyl diphosphate reductase (EC 1.17.1.2)
DMAPP <=> PPi + Isoprene (rxn11733; conditional)
NADH + H+ + 1-Hydroxy-2-methyl-2-butenyl 4-diphosphate => H2O + NAD + DMAPP (rxn08352; conditional)
  requires: 4-hydroxy-3-methylbut-2-enyl diphosphate reductase (EC 1.17.1.2)
2 Isopentenyldiphosphate + DMAPP => 2 PPi + (2Z,6Z)-Farnesyl diphosphate (rxn16477; gapfilling)
NADH + H+ + 1-Hydroxy-2-methyl-2-butenyl 4-diphosphate => H2O + NAD + Isopentenyldiphosphate (rxn08756; conditional)
  requires: 4-hydroxy-3-methylbut-2-enyl diphosphate reductase (EC 1.17.1.2)
3 Isopentenyldiphosphate + Farnesyldiphosphate <=> 3 PPi + all-trans-Hexaprenyl diphosphate (rxn13477; conditional)
ATP + Isopentenyl phosphate <=> ADP + Isopentenyldiphosphate (rxn20839; gapfilling)
Isopentenyldiphosphate <=> PPi + H+ + Rubber (rxn15434; gapfilling)
S-Adenosyl-L-methionine + Protein C-terminal S-farnesyl-L-cysteine <=> S-Adenosyl-homocysteine + Protein C-terminal S-farnesyl-L-cysteine methyl ester (rxn06710; conditional)
Protein C-terminal S-farnesyl-L-cysteine methyl ester <=> Farnesylcysteine (rxn16688; gapfilling)
H2O + O2 + Farnesylcysteine => H2O2 + L-Cysteine + 2-trans,6-trans-Farnesal (rxn16406; gapfilling)
H2O + Farnesyldiphosphate <=> PPi + 2-trans,6-trans-Farnesol (rxn14080; conditional)
2-trans,6-trans-Farnesol => 2 H+ + 2-trans,6-trans-Farnesal (rxn16689; gapfilling)
PPi + Dehydrodolichol diphosphate => Isopentenyldiphosphate + Farnesyldiphosphate (rxn15542; gapfilling)
7 Isopentenyldiphosphate + (2Z,6E)-Farnesyl diphosphate => 7 PPi + (2Z,6Z,10Z,14Z,18Z,22Z,26Z,30Z,34E)-Decaprenyl diphosphate (rxn16106; gapfilling)
2 Isopentenyldiphosphate + Geranylgeranyl diphosphate => 2 PPi + all-trans-Hexaprenyl diphosphate (rxn16107; gapfilling)
4 Isopentenyldiphosphate + Farnesyldiphosphate => 4 PPi + all-trans-Heptaprenyl diphosphate (rxn16108; gapfilling)
7 Isopentenyldiphosphate + Geranyldiphosphate => 7 PPi + Solanesyl diphosphate (rxn16110; gapfilling)
5 Isopentenyldiphosphate + Geranylgeranyl diphosphate => 5 PPi + Solanesyl diphosphate (rxn16111; gapfilling)
7 Isopentenyldiphosphate + Geranylgeranyl diphosphate => 7 PPi + tritrans,heptacis-Undecaprenyl diphosphate (rxn16578; gapfilling)
H+ + Isopentenyldiphosphate + (2Z,6E)-Farnesyl diphosphate => PPi + trans,polycis-Polyprenyl diphosphate (rxn16579; gapfilling)
Farnesyldiphosphate + Protein-cysteine => PPi + S-Farnesyl protein (rxn16685; gapfilling)
H2O + S-Farnesyl protein <=> Peptide + Protein C-terminal S-farnesyl-L-cysteine (rxn16686; gapfilling)
H+ + Methanol + Protein C-terminal S-farnesyl-L-cysteine <=> H2O + Protein C-terminal S-farnesyl-L-cysteine methyl ester (rxn16687; gapfilling)
CTP + 2-trans,6-trans-Farnesol => H+ + CDP + trans,trans-Farnesyl phosphate (rxn16690; gapfilling)
CTP + trans,trans-Farnesyl phosphate <=> CDP + Farnesyldiphosphate (rxn16691; gapfilling)